TMCO6 (Homo sapiens): relations recorded in Comparative Toxicogenomics Database
Gene-to-gene relations here were derived automatically, often by joining two papers through a shared chemical. They need not mean that one gene acts on the other.

TMCO6 has its expression controlled by NOG [PMID 27188386]; PPARA [PMID 19710929].
TMCO6 is affected by Arsenic Trioxide [PMID 24356939]; CGP 52608 [PMID 28238834]; N(alpha)-methyl-L-tryptophan [PMID 31054353]; Vincristine [PMID 23649840]; acrylamide [PMID 32763439]; aristolochic acid A [PMID 33212167]; benzo[a]pyrene [PMID 27901495]; benzo[a]pyrene diol epoxide I [PMID 19150397, 20018196]; carbamazepine [PMID 25979313]; cisplatin [PMID 27392435]; cyclosporin A [PMID 25562108]; dorsomorphin [PMID 27188386]; doxorubicin [PMID 29803840]; hexachlorocyclohexane [PMID 24356939]; ochratoxin A [PMID 24356939]; paracetamol [PMID 22230336]; perfluorooctanoic acid [PMID 36326898]; phenylmercury acetate [PMID 26272509, 27188386]; pirinixic acid [PMID 19710929]; silicon dioxide [PMID 25351596]; testosterone [PMID 33359661]; urethane [PMID 28818685]; valproic acid [PMID 23179753, 25979313, 28001369].
TMCO6 is in a complex with RORA.